hsa-miR-6894-3p
Homo sapiens, miRTarBase

Content: experimentally tested microRNA to target interactions; genes are those of the organism named

Weak evidence from HITS-CLIP, PMID 19536157 (6):
- AGPAT4 (1-acylglycerol-3-phosphate O-acyltransferase 4)
- CYP27B1 (cytochrome P450 family 27 subfamily B member 1)
- F2RL1 (F2R like trypsin receptor 1)
- GJB1 (gap junction protein beta 1)
- RPL14 (ribosomal protein L14)
- TRAF1 (TNF receptor associated factor 1)

Weak evidence from HITS-CLIP, PMID 23313552 (9):
- ICA1L (islet cell autoantigen 1 like)
- ANKS4B (ankyrin repeat and sterile alpha motif domain containing 4B)
- BPNT1 (3'(2'), 5'-bisphosphate nucleotidase 1)
- COX19 (cytochrome c oxidase assembly factor COX19)
- USP37 (ubiquitin specific peptidase 37)
- NT5C2 (5'-nucleotidase, cytosolic II)
- GPRIN3 (GPRIN family member 3)
- UBQLN1 (ubiquilin 1)
- NUP98 (nucleoporin 98 and 96 precursor)

Weak evidence from HITS-CLIP, PMID 23824327 (26):
- ZNF85 (zinc finger protein 85)
- SENP8 (SUMO peptidase family member, NEDD8 specific)
- SHE (Src homology 2 domain containing E)
- CACNG8 (calcium voltage-gated channel auxiliary subunit gamma 8)
- PRX (periaxin)
- NT5DC3 (5'-nucleotidase domain containing 3)
- MLXIPL (MLX interacting protein like)
- HSPA4L (heat shock protein family A (Hsp70) member 4 like)
- ADO (2-aminoethanethiol dioxygenase)
- H2BC5 (H2B clustered histone 5)
- TNFRSF13C (TNF receptor superfamily member 13C)
- ADAT1 (adenosine deaminase tRNA specific 1)
- MMAB (metabolism of cobalamin associated B)
- FAM180B (family with sequence similarity 180 member B)
- EPOR (erythropoietin receptor)
- TAOK1 (TAO kinase 1)
- SACK1F (scaffolding CK1 anchoring protein F)
- ARSL (arylsulfatase L)
- RABAC1 (Rab acceptor 1)
- ZNF439 (zinc finger protein 439)
- STAT5A (signal transducer and activator of transcription 5A)
- C20orf144 (chromosome 20 open reading frame 144)
- ERVMER34-1 (endogenous retrovirus group MER34 member 1, envelope)
- RAB5B (RAB5B, member RAS oncogene family)
- OLR1 (oxidized low density lipoprotein receptor 1)
- CTIF (cap binding complex dependent translation initiation factor)

Weak evidence from HITS-CLIP, PMID 27418678 (1):
- STX4 (syntaxin 4)

Weak evidence from PAR-CLIP, PMID 20371350 (1):
ISCA1

Weak evidence from PAR-CLIP, PMID 21572407 (4):
RNF20 DEPDC1 GNL3 LRIF1

Weak evidence from PAR-CLIP, PMID 22012620 (4):
CD63, FOXH1, MYO3A, RAB37

Weak evidence from PAR-CLIP, PMID 22291592 (1):
TGIF2

Weak evidence from PAR-CLIP, PMID 23446348 (4):
- ARK2N (arkadia (RNF111) N-terminal like PKA signaling regulator 2N)
- KLHL9 (kelch like family member 9)
- MKI67 (marker of proliferation Ki-67)
- BZW1 (basic leucine zipper and W2 domains 1)

Weak evidence from PAR-CLIP, PMID 23592263 (4):
- SRGN (serglycin)
- XPNPEP3 (X-prolyl aminopeptidase 3)
- HMGB2 (high mobility group box 2)
- IP6K1 (inositol hexakisphosphate kinase 1)

Weak evidence from PAR-CLIP, PMID 24398324 (1):
- NBPF11 (NBPF member 11)

Weak evidence from PAR-CLIP, PMID 27292025 (2):
- RAPGEF1 (Rap guanine nucleotide exchange factor 1)
- TBC1D28 (TBC1 domain family member 28)
